Organism: multiple species (generic pathway)

Steps (the source gives no order; links and order are inferred where one step's product is used by another):

Step 1: State transition
Equation: H2O + glutamine + HCO3 + 2 ATP -> glutamate + PO4 + 2 ADP + carbamoyl phosphate
Enzyme or catalyst: Carbamoyl phosphate synthase
Where:
  Carbamoyl phosphate synthase: family of Homo sapiens CAD, CPS1; Anopheles gambiae AGAP000300; Arabidopsis thaliana CARB; Aspergillus nidulans FGSC A4 pyrABCN; Bacillus subtilis subsp. subtilis str. 168 pyrAB, carB; Bos taurus CPS1, CAD; Caenorhabditis elegans pyr-1; Canis lupus familiaris CPS1, CAD; Deinococcus radiodurans R1 = ATCC 13939 = DSM 20539 carB; Drosophila melanogaster r; Escherichia coli K-12 carB; Fusobacterium nucleatum subsp. nucleatum ATCC 25586 carB; Halobacterium salinarum NRC-1 carB; Macaca mulatta CAD, CPS1; Methanosarcina acetivorans C2A carB; Monodelphis domestica CPS1, CAD; Mus musculus Cps1, Cad; Mycobacterium tuberculosis H37Rv carB; Ornithorhynchus anatinus CPS1; Pan troglodytes CAD, CPS1; Pseudomonas aeruginosa PAO1 carB; Pyrobaculum aerophilum str. IM2 carB; Rattus norvegicus Cad, Cps1; Saccharolobus solfataricus P2 carB; Saccharomyces cerevisiae S288C URA2, CPA2; Schizosaccharomyces pombe 972h- ura1, arg4; Streptomyces coelicolor A3(2) carB; Synechocystis sp. PCC 6803 substr. Kazusa carB; Thermotoga maritima MSB8 carB
Leads to: step 7, step 2, step 5

Step 2: State transition
Equation: Acetyl-CoA + glutamate -> N-acetylglutamate + CoA
Enzyme or catalyst: N-acetylglutamate synthase
Where:
  N-acetylglutamate synthase: family of Homo sapiens NAGS; Leptospira interrogans serovar Lai str. 56601 LA_2692; Macaca mulatta NAGS; Mus musculus Nags; Neurospora crassa OR74A arg-6, arg-14; Pan troglodytes NAGS; Rattus norvegicus Nags; Saccharomyces cerevisiae S288C ARG5,6, ARG2; Schizosaccharomyces pombe 972h- arg6, arg11
Leads to: step 3

Step 3: State transition
Equation: N-acetylglutamate + ATP -> N-acetylglutamyl phosphate + ADP
Enzyme or catalyst: N-acetylglutamate kinase
Leads to: step 4

Step 4: State transition
Equation: NADPH + N-acetylglutamyl phosphate -> N-acetylglutamyl semialdehyde + NADP
Enzyme or catalyst: N-acetylglutamylphosphate reductase
Leads to: step 5

Step 5: State transition
Equation: glutamate + N-acetylglutamyl semialdehyde -> ketoglutarate + N-acetylornithine
Enzyme or catalyst: N-acetylornithine aminotransferase
Leads to: step 6

Step 6: State transition
Equation: H2O + N-acetylornithine -> acetate + ornithine
Enzyme or catalyst: N-actetylornithine deacetylase
Where:
  N-actetylornithine deacetylase: family of Aquifex aeolicus VF5 dapE; Arabidopsis thaliana At4g17830; Bacillus subtilis subsp. subtilis str. 168 ylmB, yodQ; Bacteroides thetaiotaomicron VPI-5482 BT_2085, BT_3549; Caenorhabditis elegans C44E12.1; Deinococcus radiodurans R1 = ATCC 13939 = DSM 20539 DR_2025; Dictyostelium discoideum argE; Escherichia coli K-12 argE, ygeY; Neurospora crassa OR74A NCU02227; Rhodopirellula baltica SH 1 dapE, argE; Schizosaccharomyces pombe 972h- SPCC757.05c; Streptomyces coelicolor A3(2) SCO5185, dapE; Thermotoga maritima MSB8 TM_1666
Leads to: step 7

Step 7: State transition
Equation: ornithine + carbamoyl phosphate -> citrulline
Enzyme or catalyst: Ornithine carbamoyl transferase
Where:
  Ornithine carbamoyl transferase: family of Homo sapiens OTC; Aquifex aeolicus VF5 argF; Arabidopsis thaliana OTC; Aspergillus nidulans FGSC A4 argB; Bacillus subtilis subsp. subtilis str. 168 argF; Bos taurus OTC; Canis lupus familiaris OTC; Deinococcus radiodurans R1 = ATCC 13939 = DSM 20539 argF; Escherichia coli K-12 argF, argI; Gallus gallus OTC; Giardia lamblia ATCC 50803 GL50803_0010311; Halobacterium salinarum NRC-1 arcB; Methanocaldococcus jannaschii DSM 2661 argF; Methanosarcina acetivorans C2A argF; Mus musculus Otc; Mycobacterium tuberculosis H37Rv argF; Neurospora crassa OR74A arg-12; Ornithorhynchus anatinus OTC; Pseudomonas aeruginosa PAO1 argF, arcB; Pyrobaculum aerophilum str. IM2 argF; Rattus norvegicus Otc; Saccharolobus solfataricus P2 argF; Saccharomyces cerevisiae S288C ARG3; Schizosaccharomyces pombe 972h- arg3; Streptomyces coelicolor A3(2) argF; Synechocystis sp. PCC 6803 substr. Kazusa argF; Thermotoga maritima MSB8 argF
Leads to: step 8

Step 8: State transition
Equation: aspartate + citrulline + ATP -> PPi + argininosuccinate + AMP
Enzyme or catalyst: Argininosuccinate synthase
Where:
  Argininosuccinate synthase: family of Homo sapiens ASS1; Aquifex aeolicus VF5 argG; Arabidopsis thaliana At4g24830; Bacillus subtilis subsp. subtilis str. 168 argG; Bos taurus ASS1; Deinococcus radiodurans R1 = ATCC 13939 = DSM 20539 argG; Drosophila melanogaster Ass; Escherichia coli K-12 argG; Halobacterium salinarum NRC-1 argG; Macaca mulatta LOC702037, ASS1; Methanocaldococcus jannaschii DSM 2661 argG; Methanosarcina acetivorans C2A argG; Mus musculus Ass1; Mycobacterium tuberculosis H37Rv argG; Pan troglodytes ASS1; Pseudomonas aeruginosa PAO1 argG; Rattus norvegicus Ass1; Saccharolobus solfataricus P2 argG; Saccharomyces cerevisiae S288C ARG1; Schizosaccharomyces pombe 972h- arg12; Streptomyces coelicolor A3(2) argG; Synechocystis sp. PCC 6803 substr. Kazusa argG; Thermotoga maritima MSB8 argG
Leads to: step 9

Step 9: State transition
Equation: argininosuccinate -> arginine + fumarate
Enzyme or catalyst: argininosuccinate lyase
Where:
  argininosuccinate lyase: family of Homo sapiens ASL; Aquifex aeolicus VF5 argH; Arabidopsis thaliana At5g10920; Bacillus subtilis subsp. subtilis str. 168 argH; Bos taurus ASL; Candida albicans SC5314 ARG4; Deinococcus radiodurans R1 = ATCC 13939 = DSM 20539 argH; Drosophila melanogaster Argl; Escherichia coli K-12 argH; Gallus gallus ASL1, ASL2; Halobacterium salinarum NRC-1 argH; Methanocaldococcus jannaschii DSM 2661 argH; Methanosarcina acetivorans C2A argH; Mus musculus Asl; Mycobacterium tuberculosis H37Rv argH; Pan troglodytes ASL; Pseudomonas aeruginosa PAO1 argH; Pyrobaculum aerophilum str. IM2 argH; Rattus norvegicus Asl; Saccharolobus solfataricus P2 argH; Saccharomyces cerevisiae S288C ARG4; Schizosaccharomyces pombe 972h- arg7, argx; Streptomyces coelicolor A3(2) argH; Synechocystis sp. PCC 6803 substr. Kazusa argH

Members (6): ASL, ASS1, CAD, CPS1, NAGS, OTC

Name of the pathway: Arginine biosynthesis
PANTHER Pathway P02728

Prokaryote biosynthesis of the amino acid arginine critical for protein biosynthesis.
Website=www.biocyc.org/Ecoli/Pathways/
Reference: Biochemistry (text) Voet and Voet